RHEA:28707: Cd(2+)(in) = Cd(2+)(out)

Left side:
- Cd(2+) [cadmium(2+)] (inside): CHEBI:48775; formula Cd, charge 2; SMILES [Cd+2]
Right side:
- Cd(2+) [cadmium(2+)] (outside): CHEBI:48775; formula Cd, charge 2; SMILES [Cd+2]
Reaction SMILES (left to right): [Cd+2]>>[Cd+2]
Status: approved, transport across a membrane, chemically balanced.
Cross-references: EcoCyc RXN0-10; MetaCyc RXN0-10

Enzymes curated in Swiss-Prot (5 proteins, 5 organisms):
- Bordetella bronchiseptica (strain ATCC BAA-588 / NCTC 13252 / RB50) (Alcaligenes bronchisepticus): BB2405, Zinc transporter ZIPB (A0A0H3LM39; experimental; PMID:20876577)
- Escherichia coli (strain K12): zupT, Zinc transporter ZupT (P0A8H3; experimental; PMID:11790762, PMID:20225068, PMID:34793140)
- Homo sapiens (Human): SLC39A2, Zinc transporter ZIP2 (Q9NP94; experimental; PMID:30914478)
- Pseudomonas aeruginosa (strain ATCC 15692 / DSM 22644 / CIP 104116 / JCM 14847 / LMG 12228 / 1C / PRS 101 / PAO1): cmaX, Divalent cation transporter CmaX (Q9ZIH2; experimental; PMID:34175341)
- Mus musculus (Mouse): Slc39a2, Zinc transporter ZIP2 (G3X943; by similarity)

Literature: PMID:15716430, PMID:20225068
